MNXR134870: 10-methyl-3-hydroxy-dodecanoyl-ACP hydro-lyase

Reaction: 10-methyl-trans-dodec-2-enoyl-ACP (MNXM8004) + H2O (WATER) = 10-methyl-3-hydroxy-dodecanoyl-ACP (MNXM9653)
Not balanced or not checked.
Compounds:
- 10-methyl-trans-dodec-2-enoyl-ACP (MNXM8004; seedM:cpd11510)
- H2O (WATER; mnx:WATER), H2O, charge 0, SMILES [H]O[H]
- 10-methyl-3-hydroxy-dodecanoyl-ACP (MNXM9653; seedM:cpd11509)
EC numbers: 4.2.1.0

The same reaction in each source database:
- ModelSEED rxn05373 (10-methyl-3-hydroxy-dodecanoyl-ACP hydro-lyase): 10-methyl-3-hydroxy-dodecanoyl-ACP = H2O + 10-methyl-trans-dodec-2-enoyl-ACP
